# Abrine
KEGG compound C02983
Also called: L-Abrine; N-Methyl-L-tryptophane

Properties
* Formula: C12H14N2O2
* Exact mass: 218.1055
* Mol weight: 218.25

Reactions
* S-Adenosyl-L-methionine + L-Tryptophan <=> S-Adenosyl-L-homocysteine + Abrine (R00683)

Cross-references
* CAS: 526-31-8
* PubChem: 5892
* ChEBI: 15334
* KNApSAcK: C00001331
* PDB-CCD: E9M[PDBj]
* J-GLOBAL: J6.659A
